a holo ACP domain within [AprI PKS] (cpd48606) in ModelSEED biochemistry

formula C14H26N3O8PR2S, charge 0; SMILES *[NH2+][C@@H](COP(=O)([O-])OCC(C)(C)[C@@H](O)C(=O)NCCC(=O)NCCS)C(*)=O

MetaCyc AprI-ACP-Domain

Formed in:
- S-Adenosyl-L-methionine + apratoxin intermediate-[AprI PKS] + tyrosyl-[PCPI domain within AprJ NRPS] <=> S-Adenosyl-homocysteine + H+ + a holo ACP domain within [AprI PKS] + apratoxin intermediate-[PCPI domain within AprJ NRPS] (rxn58087)
Consumed in:
- NADPH + S-Adenosyl-L-methionine + H+ + Malonyl-CoA + a holo ACP domain within [AprI PKS] + aparatoxin intermediate-[non-ribosomal peptide synthase AprH] <=> H2O + NADP + CoA + CO2 + S-Adenosyl-homocysteine + apratoxin intermediate-[AprI PKS] + a holo-[non-ribosomal peptide synthase AprH] (rxn57579)